Pathway: selenocysteinyl-tRNA(Sec) biosynthesis
Organism: Listeria monocytogenes serotype 4b (strain CLIP80459)

Class: Aminoacyl-tRNA biosynthesis

Sub-pathway: L-seryl-tRNA(Sec) from L-serine and tRNA(Sec)
Step 1 of 1: Serine--tRNA ligase, gene serS (Lm4b_02721), UniProt C1L082, EC 6.1.1.11
  tRNA(Ser) + L-serine + ATP = L-seryl-tRNA(Ser) + AMP + diphosphate + H(+) [RHEA:12292]
  tRNA(Sec) + L-serine + ATP = L-seryl-tRNA(Sec) + AMP + diphosphate + H(+) [RHEA:42580]
  Location: Cytoplasm
  Function: Catalyzes the attachment of serine to tRNA(Ser). Is also able to aminoacylate tRNA(Sec) with serine, to form the misacylated tRNA L-seryl-tRNA(Sec), which will be further converted into selenocysteinyl-tRNA(Sec).
  Evidence for the pathway: by sequence model
